Kinetic measurements of one enzymatic reaction
Escherichia coli: enzyme (EC 2.4.99.12 2.4.99.13).
  forward direction; rate law Michaelis-Menten; pH 8, 30 °C; concentration(2,3,2'3'-Tetrakis(3-hydroxytetradecanoyl)-D-glucosaminyl-1,6-beta-D-glucosamine 1,4'-bisphosphate) 0.0002 M, Vmax 0.0003083 mol s^-1 g^-1, concentration(unknown compound) 0.00021 mg/ml, concentration(CMP-3-deoxy-D-manno-octulosonate) 1.25e-05 to 0.00024 M, Km(CMP-3-deoxy-D-manno-octulosonate) 8.8e-05 M
  forward direction; rate law Michaelis-Menten; pH 8, 30 °C; concentration(2,3,2'3'-Tetrakis(3-hydroxytetradecanoyl)-D-glucosaminyl-1,6-beta-D-glucosamine 1,4'-bisphosphate) 1e-05 to 0.0002 M, concentration(CMP-3-deoxy-D-manno-octulosonate) 0.00024 M, Km(2,3,2'3'-Tetrakis(3-hydroxytetradecanoyl)-D-glucosaminyl-1,6-beta-D-glucosamine 1,4'-bisphosphate) 5.2e-05 M, Vmax 0.000255 mol s^-1 g^-1, concentration(unknown compound) 0.00021 mg/ml

Reaction: CMP-3-deoxy-D-manno-octulosonate + 2,3,2'3'-Tetrakis(3-hydroxytetradecanoyl)-D-glucosaminyl-1,6-beta-D-glucosamine 1,4'-bisphosphate <-> CMP + Di[3-deoxy-D-manno-octulosonyl]-lipid IV(A) (SABIO-RK)